One subsystem of Published model iPP668, a genome-scale metabolic model of an organism that the file does not name: 9 reactions.
The model file names no subsystems; reactions are grouped by the subsystem or pathway that their identifiers have in BiGG, VMH, KEGG or MetaCyc, so a group may be only a fragment of its pathway.

reaction | equation | compartment | EC | gene rule | PMID
S adenosyl L methionine3 hexaprenyl 4 5 dihydroxylate O methyltransferase  mitochondrial | 3dh5hpb + amet -> 3hph5mb + ahcys + h | mitochondria | 2.1.1.114 | - | -
3 Hexaprenyl 4 hydroxy 5 methoxybenzoate decarboxylase  mitochondrial | 3hph5mb -> 2hp6mp + co2 | mitochondria | 4.1.1 | - | -
2 Hexaprenyl 6 methoxyphenol monooxygenase  mitochondrial | 2hp6mp + o2 -> 2hp6mbq + h2o | mitochondria | - | - | -
2 hexaprenyl 6 methoxy 1 4 benzoquinone methyltransferase  mitochondrial | 2hp6mbq + amet -> 2hpmmbq + ahcys + h | mitochondria | - | - | -
2 hexaprenyl 3 methyl 6 methoxy 1 4 benzoquinone monooxygenase  mitochondrial | 2hpmmbq + 0.5 o2 -> 2hpmhmbq | mitochondria | - | - | -
2 hexaprenyl 3 methyl 5 hydroxy 6 methoxy 1 4 benzoquinone methyltransferase  mitochondrial | 2hpmhmbq + amet -> ahcys + h + q6 | mitochondria | - | - | -
3 Hexaprenyl 4 5 dihydroxybenzoate hydroxylase  mitochondrial | 3ophb_5 + 0.5 o2 -> 3dh5hpb | cytoplasm | - | - | -
Trans pentaprenyltranstransferase  mitochondrial | ipdp + pendp -> hexdp + ppi | mitochondria | 2.5.1.- | - | -
Hydroxybenzoate octaprenyltransferase  mitochondrial | 4hbz + hexdp -> 3ophb_5 + ppi | mitochondria | 2.5.1.39 | - | -

Subsystem: Quinone Biosynthesis